2-isopropylmaleate + H2O = (2S)-2-isopropylmalate
Rhea reaction RHEA:16293

Left side:
- 2-isopropylmaleate [2-isopropylmaleate(2−)]: CHEBI:58085; formula C7H8O4, charge -2; SMILES CC(C)/C(=C/C(=O)[O-])C(=O)[O-]
- H2O [water]: CHEBI:15377; formula H2O, charge 0; SMILES O
Right side:
- (2S)-2-isopropylmalate [(2S)-2-isopropylmalate(2−)]: CHEBI:1178; formula C7H10O5, charge -2; SMILES CC(C)[C@@](O)(CC(=O)[O-])C(=O)[O-]
Reaction SMILES (left to right): CC(C)/C(=C/C(=O)[O-])C(=O)[O-].[H]O[H]>>CC(C)[C@@](O)(CC(=O)[O-])C(=O)[O-]
Status: approved, chemically balanced.
Cross-references: EcoCyc 3-ISOPROPYLMALISOM-RXN; MetaCyc 3-ISOPROPYLMALISOM-RXN; KEGG R03968
Comment: RHEA:16293 part of RHEA:32287

Literature: PMID:4270046, PMID:17102132, PMID:14087357, PMID:14269331
